HEATR1: innate immunity interactions
Curated in InnateDB. Organism: Homo sapiens.

EEB physically associates with HEATR1 (physical association). anti bait coimmunoprecipitation, epithelial cell, prostate gland, PMID 24457600
RNF2 (RING1B) physically associates with HEATR1 (physical association). anti bait coimmunoprecipitation, epithelial cell, prostate gland, PMID 24457600
SUZ12 physically associates with HEATR1 (physical association). anti bait coimmunoprecipitation, epithelial cell, prostate gland, PMID 24457600